(R)-pantothenate biosynthesis in Staphylococcus aureus (strain Newman)

Class: Cofactor biosynthesis

Sub-pathway: (R)-pantoate from 3-methyl-2-oxobutanoate
Step 1 of 2: 3-methyl-2-oxobutanoate hydroxymethyltransferase, gene panB (NWMN_2496), UniProt A6QK86, EC 2.1.2.11
  (6R)-5,10-methylene-5,6,7,8-tetrahydrofolate + 3-methyl-2-oxobutanoate + H2O = 2-dehydropantoate + (6S)-5,6,7,8-tetrahydrofolate [RHEA:11824]
  Cofactors: Mg(2+)
  Location: Cytoplasm
  Evidence for the pathway: by sequence model

Sub-pathway: beta-alanine from L-aspartate
Step 1 of 1: Aspartate 1-decarboxylase, gene panD (NWMN_2494), UniProt A6QK84, EC 4.1.1.11
  L-aspartate + H(+) = beta-alanine + CO2 [RHEA:19497]
  Cofactors: pyruvate
  Location: Cytoplasm
  Evidence for the pathway: by sequence model

Sub-pathway: (R)-pantothenate from (R)-pantoate and beta-alanine
Step 1 of 1: Pantothenate synthetase, gene panC (NWMN_2495), UniProt A6QK85, EC 6.3.2.1
  (R)-pantoate + beta-alanine + ATP = (R)-pantothenate + AMP + diphosphate + H(+) [RHEA:10912]
  Location: Cytoplasm
  Evidence for the pathway: by sequence model
